MNXR176807: RXN-4318.c

Reaction: trans-zeatin + aldehydo-D-ribose = 9-ribosyl-trans-zeatin + H2O
Mass and charge balanced.
Compounds:
- trans-zeatin (MNXM1371472; chebi:16522), C10H13N5O, charge 0, SMILES C/C(=C\CNC1=NC=NC2=C1N=CN2)CO
- aldehydo-D-ribose (MNXM732918; chebi:47014), C5H10O5, charge 0, SMILES O=C[C@H](O)[C@H](O)[C@H](O)CO
- 9-ribosyl-trans-zeatin (MNXM2871; chebi:71693), C15H21N5O5, charge 0, SMILES C/C(=C\CNC1=NC=NC2=C1N=CN2[C@@H]1O[C@H](CO)[C@@H](O)[C@H]1O)CO
- H2O (WATER; mnx:WATER), H2O, charge 0, SMILES [H]O[H]

The same reaction in each source database:
- ModelSEED rxn23927 (RXN-4318.c): H2O + trans-Zeatin riboside = Zeatin + RIBOSE
